Possible mechanism of taurine-induced anti-angiogenic and anti-apoptotic effects in eye diseases
Therapeutic Effects of Taurine and Histidine Supplementation in Retinal Diseases. Deokho Lee, et al. Life (Basel). 2024 Dec;14(12). PMC11676320, F3

The possible mechanism of taurine-induced anti-angiogenic and anti-apoptotic effects in eye diseases. Oxidative stress plays an important role in retinal physiologic and pathologic metabolism. As retinal physiology is tightly linked with redox signaling, a balance between retinal reactive oxygen species (ROS; red) and antioxidant scavengers should be maintained. Hypoxic insults (represented by the gray box) could increase ROS levels in ocular cells (neural retina, retinal pigment epithelial cells, or choroid). Hypoxia-induced ROS might stabilize HIF or increase hypoxia-inducible factor-1 alpha (HIF-1α) expression in the eye, leading to increases in HIF-1 target angiogenic proteins (vascular endothelial growth factor (VEGF); placental growth factor (PGF); or erythropoietin (EPO)). The mechanism of ROS regulation of HIF-1α levels is in need of further investigation for each disease condition. One potential mechanism is that ROS may affect the HIF-1α proteasomal degradation pathway (especially functions of HIF regulatory protein prolyl hydroxylases (PHDs)). The pathologic process resulting from HIF-1α activation eventually causes neovascularization in the retina or choroid, eventually leading to visual impairments and vision loss. Retinal cell death is partly associated with HIF-1α-mediated apoptosis. Retinal cell death and neovascularization are also closely related. Damaged retinal vessels cause retinal inflammation and infiltrated inflammatory cells could affect retinal cell death or function. During the retinal cell death process, various chemokines or cytokines could be released and retinal glial cells activated, and the pathologic effects of these mechanisms could damage retinal vessels, ultimately contributing to the development of neovascularization. Either detrimental mechanism should be well understood in the eye (depending on the neural retina, retinal pigment epithelial cells, or choroid). Parts of the process could be suppressed by the antioxidant effects of taurine. Solid lines show direct effects. The dotted lines indicate indirect effects with several potential steps
